quinoline-4-carboxylate:acceptor 2-oxidoreductase (hydroxylating)
KEGG reaction R05183

Equation:
4-Quinolinecarboxylic acid + Acceptor + H2O <=> 2-Oxo-1,2-dihydroquinoline-4-carboxylate + Reduced acceptor

Compounds:
  H2O (C00001, H2O)
  Acceptor (C00028)
  Reduced acceptor (C00030)
  4-Quinolinecarboxylic acid (C06414, C10H7NO2)
  2-Oxo-1,2-dihydroquinoline-4-carboxylate (C16715, C10H7NO3)

Substrate-product pairs:
  4-Quinolinecarboxylic acid / 2-Oxo-1,2-dihydroquinoline-4-carboxylate (RC00787)

Enzymes:
  quinoline-4-carboxylate 2-oxidoreductase (EC 1.3.99.19)

Cross-references:
  RHEA: 14952
